Cpt2 (MGI:MGI:109176)
GO-CAM causal activity model. Organism: Mus musculus.

Other statements:
- Cpt2 (located in mitochondrion (part of brain)) [high throughput direct assay: PMID 14651853]
- Cpt2 (located in mitochondrion (part of heart)) [high throughput direct assay: PMID 14651853]
- Cpt2 (located in mitochondrion (part of liver)) [high throughput direct assay: PMID 14651853]
- Cpt2 (located in mitochondrion (part of metanephros)) [high throughput direct assay: PMID 14651853]
- Cpt2 (located in mitochondrion) [high throughput direct assay: PMID 18614015]